RHEA:58844: (6E)-8-hydroxygeranial + NAD(+) = (6E)-8-oxogeranial + NADH + H(+)

Left side:
- (6E)-8-hydroxygeranial: CHEBI:64238; formula C10H16O2, charge 0; SMILES C/C(=C\CC/C(C)=C/C=O)CO
- NAD(+) [NAD(1−)]: CHEBI:57540; formula C21H26N7O14P2, charge -1; SMILES NC(=O)c1ccc[n+]([C@@H]2O[C@H](COP(=O)([O-])OP(=O)([O-])OC[C@H]3O[C@@H](n4cnc5c(N)ncnc54)[C@H](O)[C@@H]3O)[C@@H](O)[C@H]2O)c1
Right side:
- (6E)-8-oxogeranial: CHEBI:64239; formula C10H14O2, charge 0; SMILES C/C(C=O)=C\CC/C(C)=C/C=O
- NADH [NADH(2−)]: CHEBI:57945; formula C21H27N7O14P2, charge -2; SMILES NC(=O)C1=CN([C@@H]2O[C@H](COP(=O)([O-])OP(=O)([O-])OC[C@H]3O[C@@H](n4cnc5c(N)ncnc54)[C@H](O)[C@@H]3O)[C@@H](O)[C@H]2O)C=CC1
- H(+) [hydron]: CHEBI:15378; formula H, charge 1; SMILES [H+]
Reaction SMILES (left to right): C/C(=C\CC/C(C)=C/C=O)CO.NC(=O)C1=CC=C[N+]([C@@H]2O[C@H](COP(=O)([O-])OP(=O)([O-])OC[C@H]3O[C@@H](N4C=NC5=C4N=CN=C5N)[C@H](O)[C@@H]3O)[C@@H](O)[C@H]2O)=C1>>C/C(C=O)=C\CC/C(C)=C/C=O.NC(=O)C1=CN([C@@H]2O[C@H](COP(=O)([O-])OP(=O)([O-])OC[C@H]3O[C@@H](N4C=NC5=C4N=CN=C5N)[C@H](O)[C@@H]3O)[C@@H](O)[C@H]2O)C=CC1.[H+]
Status: approved, chemically balanced.

Enzymes curated in Swiss-Prot (1 proteins, 1 organisms):
- Catharanthus roseus (Madagascar periwinkle) (Vinca rosea): 8HGO, 8-hydroxygeraniol oxidoreductase (W8JWV8; physiological direction left-to-right and right-to-left; experimental; PMID:24710322)

Literature: PMID:24710322
